Pathway figure: GRK isoforms regulating the signaling of the dopamine receptors in the striatum
Paper: G protein-coupled receptor kinases as regulators of dopamine receptor functions. Eugenia V. Gurevich, et al. Pharmacol Res. ;111:1-16. PMC5079267, Fig. 1

Caption: GRK isoforms regulating the signaling of the dopamine receptors in the striatum. (A) Striatal medium spiny neurons (MSN) express D1, D2, and D3 dopamine receptors. The D1 receptor is selectively expressed by the direct pathway neurons, whereas the D2 receptor is found in the indirect pathway neurons. The D3 receptor co-expresses with the D1 receptor in the direct pathway neurons, at least, in the rodent (in the human, the D3 receptor expression is much higher and it extensively co-localizes with the D2 receptor). Cholinergic interneurons express the D2 and D5 receptors. MSN express four GRK isoforms, 2, 3, 4, and 5, as do cholinergic interneurons. The latter are enriched with GRKs 2 and 3, as compared to MSN, whereas the levels of GRKs 5 and 6 do not differ between MSN and interneurons. (B) Schematic representation of the homologous desensitization mechanism. Liganded receptor is phosphorylated by a GRK followed by arrestin biding. Arrestin binding precludes further G protein activation and initiates receptor internalization via coated pits by virtue of arrestin interaction with clathrin and AP-2 (adapter protein-2), main components of the coated pit. Following a sorting process, internalized receptor is recycled back to the plasma membrane or sent to lysosomes to be degraded. Arrestin binding to the receptor also promotes the formation of the multi-protein signaling complexes where arrestin acts as a scaffold capable of activating multiple signaling pathways. Here the mitogen activated protein kinase (MAPK) pathway is shown as an example. Arrestin binds the upstream MAPK kinase (MAP3 K), MAPK kinase (MAP2 K) and MAPK promoting their sequential activation due to proximity. (C) The GRK isoforms are classified into three subfamilies: GRK2, GRK4 and visual. The visual subfamily comprising GRKs1 and 7 is largely restricted to the retinal photoreceptors. GRKs are multi-domain proteins with unusual domain structure: their kinase domain (KD) is inserted inside the RGS homology domain (RH), so that the last two helices of RH (RHc) are positioned after KD. GRKs 2 and 3 possess pleckstrin homology domain (PH) that other isoforms lack.
